A lipid-related gene of Homo sapiens (LIPID MAPS Proteome Database).

Summary: The protein encoded by this gene is a member of the G-protein coupled receptor family. This protein is one of four receptors identified for prostaglandin E2 (PGE2). This receptor can activate T-cell factor signaling. It has been shown to mediate PGE2 induced expression of early growth response 1 (EGR1), regulate the level and stability of cyclooxygenase-2 mRNA, and lead to the phosphorylation of glycogen synthase kinase-3. Knockout studies in mice suggest that this receptor may be involved in the neonatal adaptation of circulatory system, osteoporosis, as well as initiation of skin immune responses. [provided by RefSeq, Jul 2008]
Similarity: Belongs to the G-protein coupled receptor 1 family.
KEGG pathways: Inflammatory mediator regulation of TRP channels
Reactome pathways: G alpha (s) signalling events
GO function: prostaglandin E receptor activity (IEA)
GO process: bone development (IEA); cellular response to mechanical stimulus (IEA); ERK1 and ERK2 cascade (IEA); JNK cascade (IEA); negative regulation of cytokine secretion (IEA); negative regulation of inflammatory response (IEA); positive regulation of cytokine secretion (IEA); positive regulation of inflammatory response (IEA); regulation of ossification (IEA); regulation of stress fiber assembly (IEA); response to lipopolysaccharide (IEA); T-helper cell differentiation (IEA)
GO component: integral component of membrane (IEA)
Domains: G protein-coupled receptor, rhodopsin-like; GPCR, rhodopsin-like, 7TM; Prostaglandin DP receptor; Prostanoid EP4 receptor; Prostanoid receptor

Together, these records describe PTGER4, prostaglandin E receptor 4 (subtype EP4) (Homo sapiens).